Relations of Homo sapiens RIMBP3B in Comparative Toxicogenomics Database, through Pathway Commons

RIMBP3B is affected by N(alpha)-methyl-L-tryptophan [PMID 31054353]; S-(1,2-dichlorovinyl)-L-cysteine [PMID 35811015]; doxorubicin [PMID 29803840]; lipopolysaccharide [PMID 35811015]; valproic acid [PMID 29154799].